Type: protein
Organism: Homo sapiens

Curated causal relations that act on it:
DCAF12 (DDB1- and CUL4-associated factor 12) destabilizes [this protein] by binding.
  Evidence (PMID 31267705; Homo sapiens, A-375 cell): The CRL4‐DCAF12 E3 ubiquitin ligase degrades MAGE‐A3/6

Cullin4-RBX1-DDB1 (complex: RBX1, CUL4A, DDB1, CRBN) destabilizes [this protein] by polyubiquitination.
  Evidence (PMID 31267705; Homo sapiens, A-375 cell): The CRL4‐DCAF12 E3 ubiquitin ligase degrades MAGE‐A3/6

Regulated entity: MAGEA6
Identifier: P43360
Protein name: Melanoma-associated antigen 6